# ITGA1-ITGB1-COL6A3 complex

Organism: Homo sapiens
Source: CORUM
Purification: affinity chromatography technology
Reference: PMID 8387021

Subunits (3):
- COL6A3 (collagen type VI alpha 3 chain): Collagen alpha-3(VI) chain
- ITGB1 (integrin subunit beta 1): Integrin beta-1
- ITGA1 (integrin subunit alpha 1): Integrin alpha-1

Synonyms: integrin complex
Functions: protein binding; plasma membrane; cell adhesion; extracellular matrix
